A KEGG ortholog group

[Functional classification]
KEGG Orthology (KO) > Brite Hierarchies > Protein families: genetic information processing > DNA repair and recombination proteins
DNA repair and recombination proteins > Eukaryotic type > SSBR (single strand breaks repair) > BER (base exicision repair) > Other BER factors
DNA repair and recombination proteins > Eukaryotic type > DSBR (double strand breaks repair) > NHEJ (non-homologous end-joining) > Other NHEJ factors

The ortholog described above: aprataxin and PNK-like factor
KEGG ortholog K13295
Symbol: APLF
EC: 3.1.-.-

[Genes in model organisms]
Homo sapiens (human): APLF
Mus musculus (house mouse): Aplf
Drosophila melanogaster (fruit fly): CG6171
Rattus norvegicus (rat): Aplf
Danio rerio (zebrafish): aplf

[Cross-references]
GO: 0003906 0140713 0160002

[References]
Iles N et al. APLF (C2orf13) is a novel human protein involved in the cellular response to chromosomal DNA strand breaks. Mol Cell Biol 27:3793-803 (2007) doi:10.1128/MCB.02269-06
